Curated chemical-gene interactions, Comparative Toxicogenomics Database
Organism: Canis lupus familiaris

Effects on cell and tissue processes:
- the compound results in decreased cellular response to xenobiotic stimulus, in Madin Darby Canine Kidney Cells (PMID 27376922)
- [the compound results in decreased cellular response to xenobiotic stimulus] which results in decreased export of calcein AM, in Madin Darby Canine Kidney Cells (PMID 27376922)

Compound: Silver (MeSH D012834)
